response to bacterial rRNA Drer ZDB-PUB-200105-1
GO-CAM causal activity model. Organism: Danio rerio.

Activities in causal order:
1. activity of psmb9a [PMID 31900206]
   is causally upstream of or within step 2 (cellular response to molecule of bacterial origin) [PMID 31900206]
2. cellular response to molecule of bacterial origin
   input: ribosomal RNA [PMID 31900206]
3. activity of cxcl8a [PMID 31900206]
   is causally upstream of or within step 4 (cellular response to molecule of bacterial origin) [PMID 31900206]
4. cellular response to molecule of bacterial origin
   input: ribosomal RNA [PMID 31900206]
5. activity of il1b [PMID 31900206]
   is causally upstream of or within step 6 (cellular response to molecule of bacterial origin) [PMID 31900206]
6. cellular response to molecule of bacterial origin
   input: ribosomal RNA [PMID 31900206]
7. activity of psmb9a [PMID 31900206]
   is causally upstream of or within cellular response to lipopolysaccharide [PMID 31900206]

Gene products: cxcl8a, il1b, psmb9a